Pathway figure: Significant signaling pathway networks mined from pituitary adenoma protein-mapping dataset
Paper: Signaling pathway networks mined from human pituitary adenoma proteomics data. Xianquan Zhan, et al. BMC Med Genomics. 2010;3:13-13. PMC2884164, F1

Caption: Significant signaling pathway networks mined from pituitary adenoma protein-mapping dataset. Significant signaling pathway networks that are involved in human pituitary adenoma mapping proteins and that function in (A) cancer, cell-to-cell signaling and interaction, small molecule biochemistry (Network 1); (B) post-translational modifications, protein-folding, hematological disease (Network 2); (C) organ morphology, reproductive-system development and function, molecular transport (Network 3); (D) lipid metabolism, molecular transport, smallmolecule biochemistry (Network 4); (E) cell death, hematological disease, cellular development (Network 5); and (F) lipid metabolism, small-molecule biochemistry, carbohydrate metabolism (Network 6). An orange solid edge denotes a direct relationship between two nodes (molecules: proteins; genes). A black unsolid edge denotes an indirect relationship between two nodes (molecules: proteins; genes). A gray node denotes an identified protein in our study []. The various shapes of nodes denote the different functions (Additional file , Table S1). A duplicated shape means this node contains multiple components. A curved line means intracellular translocation; A curved arrow means extracellular translocation.
